Organism: Shewanella sp MR-7
Source: RegPrecise 3
Regulator type: RNA regulatory element
Size: 1 genes in 1 operons
Method: comparative genomics reconstruction; positions are relative to the first gene's start codon

Regulated operons:
Operon ykkC
  Element: CTTAGGGACGACCTT... at -62 (score 41.5)
  ykkC (Shewmr7_1683): Quaternary ammonium compound-resistance protein sugE

Regulon: mini-ykkC regulon
Biological process: Multidrug resistance
Regulator family: RF01068
Regulog: mini-ykkC - Shewanellaceae
